ZBTB26: pathway-derived functional interactions
Reactome functional interaction network. Organism: Homo sapiens.

ZBTB26 is acted on by [expression control] GABPA, TFAP2C.